Isoflavones
Ovis aries, Comparative Toxicogenomics Database, MeSH D007529

Interactions in context:
- Isoflavones inhibits the reaction [ABCG2 protein results in increased transport of Nitrofurantoin] (PMID 19754918)
